Naphthyl-2-oxomethyl-succinyl-CoA + CoA <=> 2-Naphthoyl-CoA + Succinyl-CoA
KEGG reaction R06908

[Equation]
Naphthyl-2-oxomethyl-succinyl-CoA + CoA <=> 2-Naphthoyl-CoA + Succinyl-CoA

[Compounds]
* CoA (C00010, C21H36N7O16P3S)
* Succinyl-CoA (C00091, C25H40N7O19P3S)
* Naphthyl-2-oxomethyl-succinyl-CoA (C14119, C36H46N7O20P3S)
* 2-Naphthoyl-CoA (C14120, C32H42N7O17P3S)

[Substrate-product pairs]
* CoA / 2-Naphthoyl-CoA (RC00004)
* Succinyl-CoA / Naphthyl-2-oxomethyl-succinyl-CoA (RC01428)
* Naphthyl-2-oxomethyl-succinyl-CoA / 2-Naphthoyl-CoA (RC02904)

[Pathways]
* Naphthalene degradation (map00626)
* Microbial metabolism in diverse environments (map01120)
* Degradation of aromatic compounds (map01220)

[Enzymes]
* (EC 2.3.1.-)

[Orthologs]
* naphthyl-2-oxomethyl-succinyl-CoA thiolase subunit (bnsA, K15574)
* naphthyl-2-oxomethyl-succinyl-CoA thiolase subunit (bnsB, K15575)

[Comment]
* thiolase
